# SAM - Staphylococcaceae

Organism: Staphylococcaceae
Source: RegPrecise 3
Regulator type: RNA regulatory element
Genomes: Staphylococcus aureus subsp. aureus N315 (6 genes); Staphylococcus epidermidis ATCC 12228 (6 genes); Staphylococcus haemolyticus JCSC1435 (8 genes); Staphylococcus saprophyticus subsp. saprophyticus ATCC 15305 (9 genes); Staphylococcus carnosus subsp. carnosus TM300 (14 genes); Macrococcus caseolyticus JCSC5402 (17 genes); Staphylococcus capitis SK14 (6 genes)

Regulated gene orthologs, most conserved first:
- metK (S-adenosylmethionine synthetase (EC 2.5.1.6)): 7 of 7 genomes (SA1608, SE1458, SH1139, SSP0976, Sca_1389, MCCL_1498, STACA0001_0676)
- metN (Methionine ABC transporter ATP-binding protein): 7 of 7 genomes (SA0769, SE0600, SH2047, SSP1866, Sca_0455, MCCL_0539, STACA0001_0218)
- metP (Methionine ABC transporter permease protein): 7 of 7 genomes (SA0770, SE0601, SH2046, SSP1865, Sca_0456, MCCL_0540, STACA0001_0217)
- metQ (Methionine ABC transporter substrate-binding protein): 7 of 7 genomes (SA0771, SE0602, SH2045, SSP1864, Sca_0457, MCCL_0541, STACA0001_0216)
- metX (Homoserine O-acetyltransferase (EC 2.3.1.31)): 5 of 7 genomes (SA0011, SE0011, SH0011, SSP0012, STACA0001_1363)
- metT (Methionine transporter MetT): 5 of 7 genomes (SA2117, SE1902, SSP0578, Sca_1822, STACA0001_1163)
- mtnE (N-succinyldiaminopimelate aminotransferase (EC 2.6.1.17)): 4 of 7 genomes (SH0492, SSP0294, Sca_0010, MCCL_0180)
- metQ2 (Methionine ABC transporter substrate-binding protein): 4 of 7 genomes (SH0458, SSP0248, Sca_0342, MCCL_0254)
- SSP0249 (Putative dehydrogenase): 3 of 7 genomes (SSP0249, Sca_0343, MCCL_0255)
- metN3 (Methionine ABC transporter ATP-binding protein): 2 of 7 genomes (Sca_2191, MCCL_0417)
- metP3 (Methionine ABC transporter permease protein): 2 of 7 genomes (Sca_2190, MCCL_0418)
- metQ3 (Methionine ABC transporter substrate-binding protein): 2 of 7 genomes (Sca_2189, MCCL_0419)
- cysD (O-acetylhomoserine (thiol)-lyase (EC 2.5.1.49)): 2 of 7 genomes (Sca_1003, MCCL_0060)
- metA (Homoserine O-succinyltransferase (EC 2.3.1.46)): 2 of 7 genomes (Sca_1004, MCCL_0059)
- SH0402 (Hypothetical protein): 1 of 7 genomes (SH0402)
- p20d2 (Predicted peptidase): 1 of 7 genomes (MCCL_1787)
- mmuP (Probable S-methylmethionine permease): 1 of 7 genomes (MCCL_0329)
- metE (Homocysteine S-methyltransferase (EC 2.1.1.10)): 1 of 7 genomes (MCCL_0330)
- MCCL_0331 (Hypothetical protein): 1 of 7 genomes (MCCL_0331)

Biological process: Methionine biosynthesis
Effector: S-adenosylmethionine
Regulator family: RF00162
